Ortholog: tetratricopeptide repeat protein 12
KEGG ortholog K24652
Symbol: TTC12

Genes in model organisms
* Homo sapiens (human): TTC12
* Drosophila melanogaster (fruit fly): CG31294, CG34274, CG34297, CG6980
* Rattus norvegicus (rat): Ttc12
